# Aromatic-L-amino-acid decarboxylase (Ddc protein, ddc, UniProt Q7SZR0)

Organism: not recorded
Cofactors: Pyridoxal 5'-phosphate

## Reactions catalysed
L-Phenylalanine => Phenylethylamine + Carbon dioxide
L-Tyrosine => Tyramine + Carbon dioxide
L-Dopa => Dopamine + Carbon dioxide